Putative glycerol kinase 5 (gene GK5, UniProt Q08D86, BMDBP00933)

Organism: Bos taurus
Type: enzyme
EC: 2.7.1.30
General function: Transcription

Pathways:
Glycerol degradation via glycerol kinase pathway; Polyol metabolism; Sn-glycerol 3-phosphate from glycerol: step 1/1

Associated metabolites:
Glycerol 3-phosphate; Glycerol; ADP